CczI, O-methyltransferase (MITE MITE0000509; uniprot A0A367F2Z6, genpept YAS72841.1)

Cofactors: SAM
Methylation of C-hydroxycarbazole and derivatives.

Reaction 1: biaryl bond formation, methylation, reduction. Methylation of C-hydroxycarbazole
  Oc1ccc2[nH]c3ccccc3c2c1Cl => COc1ccc2[nH]c3ccccc3c2c1Cl (O-methylation of 3-hydroxy-4-chlorocarbazole) [intermediate]
  reaction SMARTS: [#6:1]12:[#7:13]:[#6:8]3:[#6:9]:[#6:10]:[#6:11]:[#6:12]:[#6:7]:3:[#6:6]:1:[#6:5]:[#6:4](-[#8:14]):[#6:3]:[#6:2]:2>>[#6:1]12:[#7:13]:[#6:8]3:[#6:9]:[#6:10]:[#6:11]:[#6:12]:[#6:7]:3:[#6:6]:1:[#6:5]:[#6:4](-[#8:14]-[#6]):[#6:3]:[#6:2]:2
  evidence: Heterologous expression, In vitro assay, Knock-out studies; doi:10.1021/acs.orglett.5c04621

References: doi:10.1021/acs.orglett.5c04621